Urea degradation in Polynucleobacter asymbioticus (strain DSM 18221 / CIP 109841 / QLW-P1DMWA-1) (Polynucleobacter necessarius subsp. asymbioticus)

Class: Nitrogen metabolism

Sub-pathway: CO(2) and NH(3) from urea (urease route)
Step 1 of 1: Urease subunit gamma, gene ureA (Pnuc_1196), UniProt A4SY47, EC 3.5.1.5
  urea + 2 H2O + H(+) = hydrogencarbonate + 2 NH4(+) [RHEA:20557]
  Location: Cytoplasm
  Evidence for the pathway: by sequence model
Step 1 of 1: Urease subunit alpha, gene ureC (Pnuc_1193), UniProt A4SY44, EC 3.5.1.5
  urea + 2 H2O + H(+) = hydrogencarbonate + 2 NH4(+) [RHEA:20557]
  Cofactors: Ni cation
  Location: Cytoplasm
  Evidence for the pathway: by sequence model
